Mapping germ-layer specification preventing genes in hPSCs via genome-scale CRISPR screening
Mapping germ-layer specification preventing genes in hPSCs via genome-scale CRISPR screening. Xiangjie Xu, et al. iScience. 2021 Jan 22;24(1):101926. PMC7772566, F6

Cholesterol synthesis pathway restricts nEc specification from hPSCs(A) PPI network analysis generated by STRING revealed that LPGs within the metabolism module comprised key molecules function in multiple metabolic pathways.(B) Genes related to TCA cycle and oxidative phosphorylation were enriched in LPGs, and heatmap showed decreased expression of these LPGs along trilineage differentiation of hPSCs. The expression level was normalized to RPKM and z-scored.(C) Heatmap showed decreased expression of LPGs related to amino acid metabolism along trilineage differentiation of hPSCs. The expression level was normalized to RPKM and z-scored.(D) Genes of cholesterol synthesis pathway that were enriched in LPGs were labeled in red. Heatmap showed that the expression of these cholesterol synthesis pathway-related LPGs was specifically downregulated when the hPSCs were specified toward a nEc fate. The expression level was normalized to RPKM and z-scored.(E) A schematic model for hPSC self-renewal and trilineage differentiation. Extracellular signaling, epigenetic regulation, transcriptional regulation, and metabolic pathways play a synergistic role in regulating hPSC self-renewal and trilineage differentiation. Histone modifications share common mechanisms in leveraging the transcriptional activity of genes belonging to all three lineages. The TCA cycle, the respiratory chain, and the amino acid metabolism are all important for maintaining an undifferentiated state of hPSCs, though glycolytic flux is highly active. A mutual antagonistic effect occurs in Me&En and nEc lineage specifiers, and a balance of these lineage specifiers is required for the self-renewal of hPSCs. hPSC-enriched miRNAs showed clear lineage gene targeting preference. The cholesterol synthesis pathway plays a pivotal role in maintaining hPSCs via restraining the nEc differentiation.

Possible Homo sapiens genes, matched automatically to the figure's text: OAZ3, PSME4, PSMD3, RPL38, RPS29, MRPL12, PSMB9, COX5B, PIAS4, UQCR10, HDAC3, UBA52, UQCRFS1, COX7C, PNMT, NDUFA8, EP300, FABP4, ACOX3, IDI1, FDPS, NDUFA10, HMGCLL1, NMNAT3, CIDEA, ADIPOQ, SP1, MSMO1, ACSL5, PPARG, ACAT2, NSDHL, VNN2, SCD, RDH11, AASS, NAMPT, BST1, HSD17B11, ARG2, PSAT1, CYP4A22, NANOG, SOX2, MTHFR, ALDH1L1, ALDH1L2, ACLY, HMGCS1, MVK, SQLE, PPP2R3C, MVD, LSS, DHCR7, SREBF1
Possible Mus musculus genes, matched automatically to the figure's text: Oaz3, Psme4, Psmd3, Rpl38, Rps29, Mrpl12, Psmb9, Cox5b, Pias4, Uqcr10, Hdac3, Uba52, Uqcrfs1, Cox7c, Pnmt, Ndufa8, Ep300, Fabp4, Acox3, Idi1, Fdps, Ndufa10, Hmgcll1, Nmnat3, Cidea, H20, Adipoq, Sp1, Msmo1, Acsl5, Pparg, Acat2, Nsdhl, Rdh11, Aass, Nampt, Bst1, Hsd17b11, Arg2, Psat1, Nanog, Sox2, Mthfr, Aldh1l1, Aldh1l2, Acly, Hmgcs1, Mvk, Sqle, Ppp2r3c, Mvd, Lss, Dhcr7, Srebf1
